EPAC1 signalosomes
Role of EPAC1 Signalosomes in Cell Fate: Friends or Foes?. Karina Formoso, et al. Cells. 2020 Sep;9(9):1954. PMC7563956, F2

EPAC1 signalosomes. Upon activation of the β-AR, the β-arr2-EPAC1 complex is recruited to the plasma membrane where EPAC1 activates RAP2B and PLCε leading to IP3 production. This signaling pathway stimulates in turn calcineurin (CaN) and Ca2+/calmodulin-dependent protein kinase II (CaMKII). Once phosphorylated by CaN, the nuclear factor of activated T cells (NFAT) translocates to the nucleus to induce the transcriptional activation of prohypertrophic genes. CaMKII promotes the nuclear export of histone deacetylase (HDACs) and thus the activation of the prohypertrophic transcription factor, myocyte enhancer factor 2 (MEF2). PI4P produced in the Golgi activates the nuclear complex Epac1/PLCε/A-kinase anchoring protein (mAKAP) at the nuclear membrane leading to PKD activation and HDAC export.
